# Mitochondrion inner membrane
Organism: Homo sapiens
Source: UniProt keyword, keyword

Members (343):
ABCB10, ABCB7, ABCB8, ACAD9, ACADVL, ACOT9, AFG3L2, AGK, AIFM1, ALAS1, ALAS2, AMBP, APOO, APOOL, AQP8, ATAD3A, ATAD3B, ATP5F1A, ATP5F1B, ATP5F1C, ATP5F1D, ATP5F1E, ATP5F1EP2, ATP5ME, ATP5MF, ATP5MG, ATP5PB, ATP5PD, ATP5PF, ATP5PO, ATPAF1, ATPAF2, BCL2L1, BCS1L, BDH1, BOK, CABS1, CCDC51, CHCHD3, CHCHD6, CHDH, CIBAR1, CKMT1A, CKMT2, COA1, COA3, COA8, COQ10A, COQ10B, COQ2
COQ3, COQ4, COQ5, COQ6, COQ7, COX11, COX15, COX16, COX18, COX20, COX4I1, COX4I2, COX5A, COX5B, COX6A1, COX6A2, COX6B1, COX6B2, COX6C, COX7A1, COX7A2, COX7A2L, COX7A2P2, COX7B, COX7B2, COX7C, COX8A, COX8C, CPT2, CRAT, CRLS1, CYC1, CYP11A1, CYP11B1, CYP11B2, CYP1A1, CYP27A1, CYP2E1, CYP2U1, DELE1, DHFR2, DHODH, DMAC1, DMAC2L, DNAJC15, DNAJC19, DNAJC30, DUSP18, DUSP21, EFHD1
ERAL1, ETFDH, EXOG, FDXR, FECH, FGR, FOXRED1, FPGS, GATM, GHITM, GUF1, HADHA, HADHB, HCCS, HIGD1A, HIGD2A, IFI6, IMMP1L, IMMP2L, IMMT, KCNK16, KCNK9, LDHB, LETM1, LETM2, LETMD1, MCU, MCUB, MCUR1, MGARP, MICOS10, MICOS13, MICU1, MICU2, MICU3, MPC1, MPC1L, MPC2, MPV17, MPV17L2, MRS2, MT-ATP6, MT-CO1, MT-CO2, MT-CO3, MT-CYB, MT-ND1, MT-ND2, MT-ND3, MT-ND4
MT-ND4L, MT-ND5, MT-ND6, MTFP1, MTG1, MTG2, MTHFD2L, MTLN, MTNAP1, MYOC, NDUFA1, NDUFA11, NDUFA12, NDUFA13, NDUFA2, NDUFA3, NDUFA4, NDUFA5, NDUFA6, NDUFA7, NDUFA8, NDUFAF3, NDUFAF5, NDUFAF6, NDUFB1, NDUFB10, NDUFB11, NDUFB2, NDUFB3, NDUFB4, NDUFB5, NDUFB6, NDUFB7, NDUFB8, NDUFB9, NDUFC1, NDUFC2, NDUFC2-KCTD14, NDUFS1, NDUFS2, NDUFS3, NDUFS4, NDUFS5, NDUFS6, NDUFS7, NDUFS8, NDUFV1, NDUFV2, NDUFV3, NEU4
NNT, NOA1, OCIAD2, OMA1, OPA1, OXA1L, PAM16, PARL, PDE2A, PET100, PGAM5, PHB1, PHB2, PINK1, PISD, PLSCR3, PMPCA, PPOX, PTPMT1, RAB5IF, RCC1L, RDH13, ROMO1, RPS3, RSAD2, SCO1, SCO2, SDHA, SDHB, SDHC, SDHD, SFXN1, SFXN2, SFXN4, SFXN5, SHMT2, SLC22A14, SLC25A1, SLC25A10, SLC25A11, SLC25A12, SLC25A13, SLC25A14, SLC25A15, SLC25A16, SLC25A18, SLC25A2, SLC25A20, SLC25A21, SLC25A22
SLC25A23, SLC25A24, SLC25A25, SLC25A26, SLC25A27, SLC25A28, SLC25A29, SLC25A3, SLC25A30, SLC25A31, SLC25A32, SLC25A33, SLC25A34, SLC25A35, SLC25A36, SLC25A37, SLC25A38, SLC25A39, SLC25A4, SLC25A40, SLC25A41, SLC25A42, SLC25A43, SLC25A45, SLC25A47, SLC25A48, SLC25A5, SLC25A51, SLC25A52, SLC25A53, SLC25A6, SLC30A2, SLC35A4, SLC41A3, SLC8B1, SMDT1, SMIM20, SPG7, SPHK2, SPNS1, SRC, STMP1, STOML2, SURF1, TAFAZZIN, TAMM41, THEM4, TIMM10, TIMM10B, TIMM13
TIMM17A, TIMM17B, TIMM22, TIMM23, TIMM23B, TIMM29, TIMM44, TIMM50, TIMM8A, TIMM8B, TIMM9, TMEM11, TMEM126A, TMEM160, TMEM177, TMEM186, TMEM223, TMEM242, TMEM65, TMEM70, TRAP1, TTC19, TWNK, TYMS, UCP1, UCP2, UCP3, UQCC1, UQCC2, UQCC3, UQCC4, UQCC5, UQCC6, UQCR10, UQCR11, UQCRB, UQCRC1, UQCRC2, UQCRFS1, UQCRH, UQCRHL, UQCRQ, YME1L1